DLK2 (delta-like 2 homolog (Drosophila))
Signalling relations curated in SPIKE. Organism: Homo sapiens.

- Interacts with: ADAMTSL4 (IP) [PMID 16189514]; PLSCR1 (IP) [PMID 16189514, 16713569]; KRTAP4-12 (IP) [PMID 16189514, 16713569]